tetraethylenepentamine
Homo sapiens, Comparative Toxicogenomics Database, MeSH C034269

Tetraethylenepentamine results in increased expression of protein:
- ATOX1, CCS (PMID 24343031)

Tetraethylenepentamine results in decreased expression of protein:
- COX17 (PMID 24343031)

Tetraethylenepentamine affects the localization of protein:
- HIF1AN (PMID 25687434)

Interactions in context:
- tetraethylenepentamine inhibits the reaction [cobaltous chloride results in increased expression of BNIP3 mRNA] (PMID 25100165)
- tetraethylenepentamine inhibits the reaction [cobaltous chloride results in decreased expression of CDH1 protein] (PMID 26174737)
- tetraethylenepentamine inhibits the reaction [cobaltous chloride results in increased expression of FN1 mRNA] (PMID 26174737)
- tetraethylenepentamine inhibits the reaction [cobaltous chloride results in increased expression of FN1 protein] (PMID 26174737)
- tetraethylenepentamine inhibits the reaction [cobaltous chloride results in increased expression of GAPDH mRNA] (PMID 25100165)
- Copper Sulfate affects the reaction [tetraethylenepentamine affects the localization of HIF1A protein] (PMID 25687434)
- tetraethylenepentamine affects the expression of and affects the localization of HIF1A protein (PMID 25687434)
- tetraethylenepentamine inhibits the reaction [cobaltous chloride results in increased activity of HIF1A protein] (PMID 26174737)
- tetraethylenepentamine inhibits the reaction [cobaltous chloride results in increased expression of and affects the localization of HIF1A protein] (PMID 26174737)
- Copper Sulfate affects the reaction [tetraethylenepentamine affects the localization of HIF1AN protein] (PMID 25687434)
- tetraethylenepentamine inhibits the reaction [cobaltous chloride results in decreased expression of HIF1AN protein] (PMID 26174737)
- tetraethylenepentamine inhibits the reaction [cobaltous chloride results in increased expression of PGK1 mRNA] (PMID 25100165)
- tetraethylenepentamine inhibits the reaction [cobaltous chloride results in increased expression of SLC2A1 mRNA] (PMID 25100165)
- tetraethylenepentamine inhibits the reaction [cobaltous chloride results in increased expression of and affects the localization of SNAI1 protein] (PMID 26174737)
- tetraethylenepentamine inhibits the reaction [cobaltous chloride results in increased expression of and affects the localization of TWIST1 protein] (PMID 26174737)
- Copper Sulfate inhibits the reaction [tetraethylenepentamine inhibits the reaction [cobaltous chloride results in increased expression of VEGFA mRNA]] (PMID 22619252)
- Copper Sulfate inhibits the reaction [tetraethylenepentamine inhibits the reaction [cobaltous chloride results in increased expression of VEGFA protein]] (PMID 22619252)
- tetraethylenepentamine inhibits the reaction [cobaltous chloride results in increased expression of VEGFA mRNA] (PMID 22619252, 25100165)
- tetraethylenepentamine inhibits the reaction [cobaltous chloride results in increased expression of VEGFA protein] (PMID 22619252, 26174737)
- tetraethylenepentamine inhibits the reaction [cobaltous chloride results in increased expression of VIM mRNA] (PMID 26174737)
- tetraethylenepentamine inhibits the reaction [cobaltous chloride results in increased expression of VIM protein] (PMID 26174737)

Effects on cell and tissue processes:
- tetraethylenepentamine inhibits the reaction [cobaltous chloride results in increased cell migration], in MCF-7 Cells (PMID 26174737)
- tetraethylenepentamine inhibits the reaction [cobaltous chloride results in increased epithelial to mesenchymal transition], in MCF-7 Cells (PMID 26174737)
